iEcolC_1368: Transport, Outer Membrane Porin (part 1 of 2)
Organism: Escherichia coli ATCC 8739
271 reactions and 6 genes.

1. (R)-Propane-1,2-diol transport via diffusion (extracellular to periplasm)
   (R)-Propane-1,2-diol [extracellular space] <=> (R)-Propane-1,2-diol [periplasm]
   Genes: EcolC_3340 or EcolC_2667 or EcolC_2279 or EcolC_1435

2. (S)-Propane-1,2-diol transport via diffusion (extracellular to periplasm)
   (S)-Propane-1,2-diol [extracellular space] <=> (S)-Propane-1,2-diol [periplasm]
   Genes: EcolC_3340 or EcolC_2667 or EcolC_2279 or EcolC_1435

3. 23cAMP transport via diffusion (extracellular to periplasm)
   2',3'-Cyclic AMP [extracellular space] <=> 2',3'-Cyclic AMP [periplasm]
   Genes: EcolC_3340 or EcolC_2667 or EcolC_2279 or EcolC_1435

4. 23cCMP transport via diffusion (extracellular to periplasm)
   2',3'-Cyclic CMP [extracellular space] <=> 2',3'-Cyclic CMP [periplasm]
   Genes: EcolC_3340 or EcolC_2667 or EcolC_2279 or EcolC_1435

5. 23cGMP transport via diffusion (extracellular to periplasm)
   2',3'-Cyclic GMP [extracellular space] <=> 2',3'-Cyclic GMP [periplasm]
   Genes: EcolC_3340 or EcolC_2667 or EcolC_2279 or EcolC_1435

6. 23cUMP transport via diffusion (extracellular to periplasm)
   2',3'-Cyclic UMP [extracellular space] <=> 2',3'-Cyclic UMP [periplasm]
   Genes: EcolC_3340 or EcolC_2667 or EcolC_2279 or EcolC_1435

7. 2,3-diaminopropionate transport via diffusion
   2,3-diaminopropionate [extracellular space] <=> 2,3-diaminopropionate [periplasm]
   Genes: EcolC_3340 or EcolC_2667 or EcolC_2279 or EcolC_1435

8. Meso-2,6-Diaminoheptanedioate transport via diffusion (extracellular to periplasm)
   Meso-2,6-Diaminoheptanedioate [extracellular space] <=> Meso-2,6-Diaminoheptanedioate [periplasm]
   Genes: EcolC_3340 or EcolC_2667 or EcolC_2279 or EcolC_1435

9. 3-hydroxypropionate transport via diffusion (extracellular to periplasm)
   3-Hydroxypropanoate [extracellular space] <=> 3-Hydroxypropanoate [periplasm]
   Genes: EcolC_2279 or EcolC_2667 or EcolC_1435 or EcolC_3340

10. LalaDgluMdap (tripeptide) transport via diffusion (extracellular to periplasm)
   L-alanine-D-glutamate-meso-2,6-diaminoheptanedioate [extracellular space] <=> L-alanine-D-glutamate-meso-2,6-diaminoheptanedioate [periplasm]
   Genes: EcolC_3340 or EcolC_2667 or EcolC_2279 or EcolC_1435

11. 3UMP transport via diffusion (extracellular to periplasm)
   3 UMP [extracellular space] <=> 3 UMP [periplasm]
   Genes: EcolC_3340 or EcolC_2667 or EcolC_2279 or EcolC_1435

12. 4-hydroxyphenylacetaldehyde transport via diffusion (extracellular to periplasm)
   4-Hydroxyphenylacetaldehyde [extracellular space] <=> 4-Hydroxyphenylacetaldehyde [periplasm]
   Genes: EcolC_3340 or EcolC_2667 or EcolC_2279 or EcolC_1435

13. Dihydroxyphenylacetaldehyde transport via diffusion (extracellular to periplasm)
   3,4-Dihydroxyphenylacetaldehyde [extracellular space] <=> 3,4-Dihydroxyphenylacetaldehyde [periplasm]
   Genes: EcolC_3340 or EcolC_2667 or EcolC_2279 or EcolC_1435

14. LalaDgluMdapDala (pentapeptide) transport via diffusion (extracellular to periplasm)
   L-alanine-D-glutamate-meso-2,6-diaminoheptanedioate-D-alanine [extracellular space] <=> L-alanine-D-glutamate-meso-2,6-diaminoheptanedioate-D-alanine [periplasm]
   Genes: EcolC_3340 or EcolC_2667 or EcolC_2279 or EcolC_1435

15. 3AMP transport via diffusion (extracellular to periplasm)
   3 AMP [extracellular space] <=> 3 AMP [periplasm]
   Genes: EcolC_3340 or EcolC_2667 or EcolC_2279 or EcolC_1435

16. 3CMP transport via diffusion (extracellular to periplasm)
   3 CMP [extracellular space] <=> 3 CMP [periplasm]
   Genes: EcolC_3340 or EcolC_2667 or EcolC_2279 or EcolC_1435

17. 3GMP transport via diffusion (extracellular to periplasm)
   Guanosine 3 phosphate [extracellular space] <=> Guanosine 3 phosphate [periplasm]
   Genes: EcolC_2667 or EcolC_2279 or EcolC_1435 or EcolC_3340

18. 5-Dehydro-D-gluconate transport via diffusion (extracellular to periplasm)
   5-Dehydro-D-gluconate [extracellular space] <=> 5-Dehydro-D-gluconate [periplasm]
   Genes: EcolC_3340 or EcolC_2667 or EcolC_1435 or EcolC_2279

19. 5-Methylthio-D-ribose transport via proton diffusion (extracellular to periplasm)
   5-Methylthio-D-ribose [extracellular space] <=> 5-Methylthio-D-ribose [periplasm]
   Genes: EcolC_2279 or EcolC_2667 or EcolC_1435 or EcolC_3340

20. Agmatine transport via diffusion (extracellular to periplasm)
   Agmatine [extracellular space] <=> Agmatine [periplasm]
   Genes: EcolC_3340 or EcolC_2667 or EcolC_2279 or EcolC_1435

21. 4-aminobutyrate transport via diffusion (extracellular to periplasm)
   4-Aminobutanoate [extracellular space] <=> 4-Aminobutanoate [periplasm]
   Genes: EcolC_3340 or EcolC_2667 or EcolC_2279 or EcolC_1435

22. O-Acetyl-L-serine transport via diffusion (extracellular to periplasm)
   O-Acetyl-L-serine [extracellular space] <=> O-Acetyl-L-serine [periplasm]
   Genes: EcolC_2279 or EcolC_1435 or EcolC_3340 or EcolC_2667

23. Alpha-ketoglutarate transport via diffusion (extracellular to periplasm)
   2-Oxoglutarate [extracellular space] <=> 2-Oxoglutarate [periplasm]
   Genes: EcolC_3340 or EcolC_2667 or EcolC_2279 or EcolC_1435

24. Acetate transport via diffusion (extracellular to periplasm)
   Acetate [extracellular space] <=> Acetate [periplasm]
   Genes: EcolC_3340 or EcolC_2667 or EcolC_2279 or EcolC_1435

25. D-alanyl-D-alanine (DalaDala) transport via diffusion (extracellular to periplasm)
   D-Alanyl-D-alanine [extracellular space] <=> D-Alanyl-D-alanine [periplasm]
   Genes: EcolC_3340 or EcolC_2667 or EcolC_2279 or EcolC_1435

26. Adenine transport via diffusion (extracellular to periplasm)
   Adenine [extracellular space] <=> Adenine [periplasm]
   Genes: EcolC_3340 or EcolC_2667 or EcolC_2279 or EcolC_1435

27. L-alanine transport via diffusion (extracellular to periplasm)
   L-Alanine [extracellular space] <=> L-Alanine [periplasm]
   Genes: EcolC_3340 or EcolC_2667 or EcolC_2279 or EcolC_1435

28. Acetoacetate transport via diffusion (extracellular to periplasm)
   Acetoacetate [extracellular space] <=> Acetoacetate [periplasm]
   Genes: EcolC_3340 or EcolC_2667 or EcolC_2279 or EcolC_1435

29. Allantoin transport via diffusion (extracellular to periplasm)
   Allantoin [extracellular space] <=> Allantoin [periplasm]
   Genes: EcolC_3340 or EcolC_2667 or EcolC_2279 or EcolC_1435

30. Acetaldehyde transport via diffusion (extracellular to periplasm)
   Acetaldehyde [extracellular space] <=> Acetaldehyde [periplasm]
   Genes: EcolC_3340 or EcolC_2667 or EcolC_2279 or EcolC_1435

31. Allose transport via diffusion (extracellular to periplasm)
   D-Allose [extracellular space] <=> D-Allose [periplasm]
   Genes: EcolC_3340 or EcolC_2667 or EcolC_2279 or EcolC_1435

32. L-arabinose transport via diffusion (extracellular to periplasm)
   L-Arabinose [extracellular space] <=> L-Arabinose [periplasm]
   Genes: EcolC_3340 or EcolC_2667 or EcolC_2279 or EcolC_1435

33. L-arginine transport via diffusion (extracellular to periplasm)
   L-Arginine [extracellular space] <=> L-Arginine [periplasm]
   Genes: EcolC_3340 or EcolC_2667 or EcolC_2279 or EcolC_1435

34. AMP transport via diffusion (extracellular to periplasm)
   AMP [extracellular space] <=> AMP [periplasm]
   Genes: EcolC_1435 or EcolC_2667 or EcolC_2279 or EcolC_3340

35. L-ascorbate transport via diffusion (extracellular to periplasm)
   L-Ascorbate [extracellular space] <=> L-Ascorbate [periplasm]
   Genes: EcolC_3340 or EcolC_2667 or EcolC_2279 or EcolC_1435

36. GlcNAc-anhMurNAc transport via diffusion (extracellular to periplasm)
   N-Acetyl-D-glucosamine(anhydrous)N-Acetylmuramic acid [extracellular space] <=> N-Acetyl-D-glucosamine(anhydrous)N-Acetylmuramic acid [periplasm]
   Genes: EcolC_3340 or EcolC_2667 or EcolC_2279 or EcolC_1435

37. L-asparagine transport via diffusion (extracellular to periplasm)
   L-Asparagine [extracellular space] <=> L-Asparagine [periplasm]
   Genes: EcolC_3340 or EcolC_2667 or EcolC_2279 or EcolC_1435

38. Arsenite transport via diffusion (extracellular to periplasm)
   Arsenite [extracellular space] <=> Arsenite [periplasm]
   Genes: EcolC_3340 or EcolC_2667 or EcolC_2279 or EcolC_1435

39. N-acetyl-D-galactosamine 1-phosphate transport via diffusion (extracellular to periplasm)
   N-Acetyl-D-galactosamine 1-phosphate [extracellular space] <=> N-Acetyl-D-galactosamine 1-phosphate [periplasm]
   Genes: EcolC_3340 or EcolC_2667 or EcolC_2279 or EcolC_1435

40. N-acetyl-D-galactosamine transport via diffusion (extracellular to periplasm)
   N-Acetyl-D-galactosamine [extracellular space] <=> N-Acetyl-D-galactosamine [periplasm]
   Genes: EcolC_3340 or EcolC_2667 or EcolC_2279 or EcolC_1435

41. L-aspartate transport via diffusion (extracellular to periplasm)
   L-Aspartate [extracellular space] <=> L-Aspartate [periplasm]
   Genes: EcolC_3340 or EcolC_2667 or EcolC_2279 or EcolC_1435

42. N-acetyl-D-glucosamine 1-phosphate transport via diffusion (extracellular to periplasm)
   N-Acetyl-D-glucosamine 1-phosphate [extracellular space] <=> N-Acetyl-D-glucosamine 1-phosphate [periplasm]
   Genes: EcolC_3340 or EcolC_2667 or EcolC_2279 or EcolC_1435

43. Arbutin transport via diffusion (extracellular to periplasm)
   Arbutin [extracellular space] => Arbutin [periplasm]
   Genes: EcolC_1435 or EcolC_2279 or EcolC_3340 or EcolC_2667

44. Beta-alanine transport via diffusion (extracellular to periplasm)
   Beta-Alanine [extracellular space] <=> Beta-Alanine [periplasm]
   Genes: EcolC_3340 or EcolC_2667 or EcolC_2279 or EcolC_1435

45. L-Cysteinylglycine transport via diffusion (extracellular to periplasm)
   Cys Gly [extracellular space] <=> Cys Gly [periplasm]
   Genes: EcolC_3340 or EcolC_2667 or EcolC_2279 or EcolC_1435

46. N-Acetyl-D-glucosamine transport via diffusion (extracellular to periplasm)
   N-Acetyl-D-glucosamine [extracellular space] <=> N-Acetyl-D-glucosamine [periplasm]
   Genes: EcolC_3340 or EcolC_2667 or EcolC_2279 or EcolC_1435

47. Choline transport via diffusion (extracellular to periplasm)
   Choline [extracellular space] <=> Choline [periplasm]
   Genes: EcolC_3340 or EcolC_2667 or EcolC_2279 or EcolC_1435

48. Biotin transport via diffusion (extracellular to periplasm)
   Biotin [extracellular space] <=> Biotin [periplasm]
   Genes: EcolC_1435 or EcolC_2279 or EcolC_3340 or EcolC_2667

49. Butanesulfonate transport via diffusion (extracellular to periplasm)
   Butanesulfonate [extracellular space] <=> Butanesulfonate [periplasm]
   Genes: EcolC_3340 or EcolC_2667 or EcolC_2279 or EcolC_1435

50. Butyrate transport via diffusion (extracellular to periplasm)
   Butyrate (n-C4:0) [extracellular space] <=> Butyrate (n-C4:0) [periplasm]
   Genes: EcolC_3340 or EcolC_2667 or EcolC_2279 or EcolC_1435

51. Chitobiose transport via diffusion (extracellular to periplasm)
   N,N'-diacetylchitobiose [extracellular space] <=> N,N'-diacetylchitobiose [periplasm]
   Genes: EcolC_1435 or EcolC_2667 or EcolC_2279 or EcolC_3340

52. Citrate transport via diffusion (extracellular to periplasm)
   Citrate [extracellular space] <=> Citrate [periplasm]
   Genes: EcolC_3340 or EcolC_2667 or EcolC_2279 or EcolC_1435

53. Calcium (Ca+2) transport via diffusion (extracellular to periplasm), EC 3.6.3.8
   Calcium [extracellular space] <=> Calcium [periplasm]
   Genes: EcolC_3340 or EcolC_2667 or EcolC_2279 or EcolC_1435

54. Chloride (Cl-1) transport via diffusion (extracellular to periplasm)
   Chloride [extracellular space] <=> Chloride [periplasm]
   Genes: EcolC_3340 or EcolC_2667 or EcolC_2279 or EcolC_1435

55. CMP transport via diffusion (extracellular to periplasm)
   CMP [extracellular space] <=> CMP [periplasm]
   Genes: EcolC_3340 or EcolC_2667 or EcolC_2279 or EcolC_1435

56. Cadmium (Cd+2) transport via diffusion (extracellular to periplasm)
   Cadmium [extracellular space] <=> Cadmium [periplasm]
   Genes: EcolC_3340 or EcolC_2667 or EcolC_2279 or EcolC_1435

57. Chloramphenicol transport via diffusion (extracellular to periplasm)
   Chloramphenicol [extracellular space] <=> Chloramphenicol [periplasm]
   Genes: EcolC_2279 or EcolC_1435 or EcolC_2667 or EcolC_3340

58. CO2 transport via diffusion (extracellular to periplasm)
   CO2 [extracellular space] <=> CO2 [periplasm]
   Genes: EcolC_3340 or EcolC_2667 or EcolC_2279 or EcolC_1435

59. Cobalt (Co+2) transport via diffusion (extracellular to periplasm)
   Co2+ [extracellular space] <=> Co2+ [periplasm]
   Genes: EcolC_3340 or EcolC_2667 or EcolC_2279 or EcolC_1435

60. N-acetyl-D-mannosamine transport via diffusion (extracellular to periplasm)
   N-Acetyl-D-mannosamine [extracellular space] <=> N-Acetyl-D-mannosamine [periplasm]
   Genes: EcolC_3340 or EcolC_2667 or EcolC_2279 or EcolC_1435

61. N-acetylmuramate transport via diffusion (extracellular to periplasm)
   N-Acetylmuramate [extracellular space] => N-Acetylmuramate [periplasm]
   Genes: EcolC_3340 or EcolC_2667 or EcolC_2279 or EcolC_1435

62. L-cysteine transport via diffusion (extracellular to periplasm)
   L-Cysteine [extracellular space] <=> L-Cysteine [periplasm]
   Genes: EcolC_3340 or EcolC_2667 or EcolC_2279 or EcolC_1435

63. Cytidine transport via diffusion (extracellular to periplasm)
   Cytidine [extracellular space] <=> Cytidine [periplasm]
   Genes: EcolC_3340 or EcolC_2667 or EcolC_2279 or EcolC_1435

64. D-lactate transport via diffusion (extracellular to periplasm)
   D-Lactate [extracellular space] <=> D-Lactate [periplasm]
   Genes: EcolC_3340 or EcolC_2667 or EcolC_2279 or EcolC_1435

65. D-carnitine transport via diffusion (extracellular to periplasm)
   D-Carnitine [extracellular space] <=> D-Carnitine [periplasm]
   Genes: EcolC_2279 or EcolC_1435 or EcolC_2667 or EcolC_3340

66. L-carnitine transport via diffusion (extracellular to periplasm)
   L-Carnitine [extracellular space] <=> L-Carnitine [periplasm]
   Genes: EcolC_3340 or EcolC_2667 or EcolC_2279 or EcolC_1435

67. Cytosine transport via diffusion (extracellular to periplasm)
   Cytosine [extracellular space] <=> Cytosine [periplasm]
   Genes: EcolC_3340 or EcolC_2667 or EcolC_2279 or EcolC_1435

68. D-Alanine transport via diffusion (extracellular to periplasm)
   D-Alanine [extracellular space] <=> D-Alanine [periplasm]
   Genes: EcolC_3340 or EcolC_2667 or EcolC_2279 or EcolC_1435

69. DAMP transport via diffusion (extracellular to periplasm)
   DAMP [extracellular space] <=> DAMP [periplasm]
   Genes: EcolC_3340 or EcolC_2667 or EcolC_2279 or EcolC_1435

70. 1,5-Diaminopentane transport via diffusion (extracellular to periplasm)
   1,5-Diaminopentane [extracellular space] <=> 1,5-Diaminopentane [periplasm]
   Genes: EcolC_3340 or EcolC_2667 or EcolC_2279 or EcolC_1435

71. Copper (Cu+2) transport via diffusion (extracellular to periplasm)
   Copper [extracellular space] <=> Copper [periplasm]
   Genes: EcolC_1435 or EcolC_3340 or EcolC_2667 or EcolC_2279

72. Copper (Cu+1) transport via diffusion (extracellular to periplasm)
   Cu+ [extracellular space] <=> Cu+ [periplasm]
   Genes: EcolC_3340 or EcolC_2667 or EcolC_2279 or EcolC_1435

73. Cyanide transport via diffusion (extracellular to periplasm)
   Hydrogen cyanide [extracellular space] <=> Hydrogen cyanide [periplasm]
   Genes: EcolC_3340 or EcolC_2667 or EcolC_2279 or EcolC_1435

74. Decanoate transport via diffusion (extracellular to periplasm)
   Decanoate (n-C10:0) [extracellular space] <=> Decanoate (n-C10:0) [periplasm]
   Genes: EcolC_3340 or EcolC_2667 or EcolC_2279 or EcolC_1435

75. Cyanate transport via diffusion (extracellular to periplasm)
   Cyanate [extracellular space] <=> Cyanate [periplasm]
   Genes: EcolC_3340 or EcolC_2667 or EcolC_2279 or EcolC_1435

76. D-cysteine transport via diffusion (extracellular to periplasm)
   D-Cysteine [extracellular space] <=> D-Cysteine [periplasm]
   Genes: EcolC_3340 or EcolC_2667 or EcolC_2279 or EcolC_1435

77. DCMP transport via diffusion (extracellular to periplasm)
   DCMP [extracellular space] <=> DCMP [periplasm]
   Genes: EcolC_3340 or EcolC_2667 or EcolC_2279 or EcolC_1435

78. DGMP transport via diffusion (extracellular to periplasm)
   DGMP [extracellular space] <=> DGMP [periplasm]
   Genes: EcolC_3340 or EcolC_2667 or EcolC_2279 or EcolC_1435

79. 2-dehydro-3-deoxy-D-gluconate transport via diffusion (extracellular to periplasm)
   2-Dehydro-3-deoxy-D-gluconate [extracellular space] <=> 2-Dehydro-3-deoxy-D-gluconate [periplasm]
   Genes: EcolC_2667 or EcolC_2279 or EcolC_1435 or EcolC_3340

80. Deoxyguanosine transport via diffusion (extracellular to periplasm)
   Deoxyguanosine [extracellular space] <=> Deoxyguanosine [periplasm]
   Genes: EcolC_3340 or EcolC_2667 or EcolC_2279 or EcolC_1435

81. Dopamine transport via diffusion (extracellular to periplasm)
   Dopamine [extracellular space] <=> Dopamine [periplasm]
   Genes: EcolC_3340 or EcolC_2667 or EcolC_2279 or EcolC_1435

82. Doxorubicin transport via diffusion (extracellular to periplasm)
   Doxorubicin [extracellular space] <=> Doxorubicin [periplasm]
   Genes: EcolC_2279 or EcolC_1435 or EcolC_2667 or EcolC_3340

83. D-serine transport via diffusion (extracellular to periplasm)
   D-Serine [extracellular space] <=> D-Serine [periplasm]
   Genes: EcolC_3340 or EcolC_2667 or EcolC_2279 or EcolC_1435

84. DTMP transport via diffusion (extracellular to periplasm)
   DTMP [extracellular space] <=> DTMP [periplasm]
   Genes: EcolC_3340 or EcolC_2667 or EcolC_2279 or EcolC_1435

85. DUMP transport via diffusion (extracellular to periplasm)
   DUMP [extracellular space] <=> DUMP [periplasm]
   Genes: EcolC_3340 or EcolC_2667 or EcolC_2279 or EcolC_1435

86. Dihydroxyacetone transport via diffusion (extracellular to periplasm)
   Dihydroxyacetone [extracellular space] <=> Dihydroxyacetone [periplasm]
   Genes: EcolC_3340 or EcolC_2667 or EcolC_2279 or EcolC_1435

87. Ethanolamine transport via diffusion (extracellular)
   Ethanolamine [extracellular space] <=> Ethanolamine [periplasm]
   Genes: EcolC_3340 or EcolC_2667 or EcolC_2279 or EcolC_1435

88. Ethanesulfonate transport via diffusion (extracellular to periplasm)
   Ethanesulfonate [extracellular space] <=> Ethanesulfonate [periplasm]
   Genes: EcolC_3340 or EcolC_2667 or EcolC_2279 or EcolC_1435

89. Ethanol transport via diffusion (extracellular to periplasm)
   Ethanol [extracellular space] <=> Ethanol [periplasm]
   Genes: EcolC_3340 or EcolC_2667 or EcolC_2279 or EcolC_1435

90. Fructose 6-phosphate transport via diffusion (extracellular to periplasm)
   D-Fructose 6-phosphate [extracellular space] <=> D-Fructose 6-phosphate [periplasm]
   Genes: EcolC_3340 or EcolC_2667 or EcolC_2279 or EcolC_1435

91. Formaldehyde transport via diffusion (extracellular to periplasm)
   Formaldehyde [extracellular space] <=> Formaldehyde [periplasm]
   Genes: EcolC_3340 or EcolC_2667 or EcolC_2279 or EcolC_1435

92. Iron (II) transport via diffusion (extracellular to periplasm)
   Fe2+ [extracellular space] <=> Fe2+ [periplasm]
   Genes: EcolC_3340 or EcolC_2667 or EcolC_2279 or EcolC_1435

93. Formate transport via diffusion (extracellular to periplasm)
   Formate [extracellular space] <=> Formate [periplasm]
   Genes: EcolC_3340 or EcolC_2667 or EcolC_2279 or EcolC_1435

94. Iron (III) transport via diffusion (extracellular to periplasm)
   Iron (Fe3+) [extracellular space] <=> Iron (Fe3+) [periplasm]
   Genes: EcolC_3340 or EcolC_2667 or EcolC_2279 or EcolC_1435

95. Fructoselysine transporter via diffusion (extracellular)
   Fructoselysine [extracellular space] <=> Fructoselysine [periplasm]
   Genes: EcolC_3340 or EcolC_2667 or EcolC_2279 or EcolC_1435

96. D-fructuronate transport via diffusion (extracellular)
   D-Fructuronate [extracellular space] <=> D-Fructuronate [periplasm]
   Genes: EcolC_3340 or EcolC_2667 or EcolC_2279 or EcolC_1435

97. D-fructose transport via diffusion (extracellular to periplasm)
   D-Fructose [extracellular space] <=> D-Fructose [periplasm]
   Genes: EcolC_3340 or EcolC_2667 or EcolC_2279 or EcolC_1435

98. L-fucose transport via diffusion (extracellular to periplasm)
   L-Fucose [extracellular space] <=> L-Fucose [periplasm]
   Genes: EcolC_3340 or EcolC_2667 or EcolC_2279 or EcolC_1435

99. Fumarate transport via diffusion (extracellular to periplasm)
   Fumarate [extracellular space] <=> Fumarate [periplasm]
   Genes: EcolC_3340 or EcolC_2667 or EcolC_2279 or EcolC_1435

100. Fusidic acid transport via diffusion (extracellular to periplasm)
   Fusidic acid [extracellular space] <=> Fusidic acid [periplasm]
   Genes: EcolC_2279 or EcolC_1435 or EcolC_2667 or EcolC_3340

101. D-galactonate transport via diffusion (extracellular to periplasm)
   D-Galactonate [extracellular space] <=> D-Galactonate [periplasm]
   Genes: EcolC_3340 or EcolC_2667 or EcolC_2279 or EcolC_1435

102. D-galactarte transport via diffusion (extracellular to periplasm)
   D-Galactarate [extracellular space] <=> D-Galactarate [periplasm]
   Genes: EcolC_3340 or EcolC_2667 or EcolC_2279 or EcolC_1435

103. D-glucose 1-phosphate transport via diffusion
   D-Glucose 1-phosphate [extracellular space] <=> D-Glucose 1-phosphate [periplasm]
   Genes: EcolC_3340 or EcolC_2667 or EcolC_2279 or EcolC_1435

104. Galactitol transport via diffusion (extracellular to periplasm)
   Galactitol [extracellular space] <=> Galactitol [periplasm]
   Genes: EcolC_3340 or EcolC_2667 or EcolC_2279 or EcolC_1435

105. D-galacturonate transport via diffusion (extracellular to periplasm)
   D-Galacturonate [extracellular space] <=> D-Galacturonate [periplasm]
   Genes: EcolC_3340 or EcolC_2667 or EcolC_2279 or EcolC_1435

106. Glycero-3-phosphocholine transport via diffusion (extracellular to periplasm)
   Sn-Glycero-3-phosphocholine [extracellular space] <=> Sn-Glycero-3-phosphocholine [periplasm]
   Genes: EcolC_3340 or EcolC_2667 or EcolC_2279 or EcolC_1435

107. D-galactose transport via diffusion (extracellular to periplasm)
   D-Galactose [extracellular space] <=> D-Galactose [periplasm]
   Genes: EcolC_3340 or EcolC_2667 or EcolC_2279 or EcolC_1435

108. D-glucosamine 6-phosphate transport via diffusion (extracellular to periplasm)
   D-Glucosamine 6-phosphate [extracellular space] <=> D-Glucosamine 6-phosphate [periplasm]
   Genes: EcolC_3340 or EcolC_2667 or EcolC_2279 or EcolC_1435

109. D-glucosamine transport via diffusion (extracellular to periplasm)
   D-Glucosamine [extracellular space] <=> D-Glucosamine [periplasm]
   Genes: EcolC_3340 or EcolC_2667 or EcolC_2279 or EcolC_1435

110. Glycero-3-phosphoethanolamine transport via diffusion (extracellular to periplasm)
   Sn-Glycero-3-phosphoethanolamine [extracellular space] <=> Sn-Glycero-3-phosphoethanolamine [periplasm]
   Genes: EcolC_2667 or EcolC_2279 or EcolC_1435 or EcolC_3340

111. Glycerophoglycerol transport via diffusion (extracellular to periplasm)
   Glycerophosphoglycerol [extracellular space] <=> Glycerophosphoglycerol [periplasm]
   Genes: EcolC_3340 or EcolC_2667 or EcolC_2279 or EcolC_1435

112. Glycero-3-phospho-1-inositol transport via diffusion (extracellular to periplasm)
   Sn-Glycero-3-phospho-1-inositol [extracellular space] <=> Sn-Glycero-3-phospho-1-inositol [periplasm]
   Genes: EcolC_3340 or EcolC_2667 or EcolC_2279 or EcolC_1435

113. Gamma-butyrobetaine transport via diffusion (extracellular to periplasm)
   Gamma-butyrobetaine [extracellular space] <=> Gamma-butyrobetaine [periplasm]
   Genes: EcolC_3340 or EcolC_2667 or EcolC_2279 or EcolC_1435

114. Glycerophosphserine transport via diffusion (extracellular to periplasm)
   Glycerophosphoserine [extracellular space] <=> Glycerophosphoserine [periplasm]
   Genes: EcolC_3340 or EcolC_2667 or EcolC_2279 or EcolC_1435

115. GDP transport via diffusion (extracellular to periplasm)
   GDP [extracellular space] <=> GDP [periplasm]
   Genes: EcolC_2279 or EcolC_1435 or EcolC_2667 or EcolC_3340

116. Glucose 6-phosphate transport via diffusion (extracellular to periplasm)
   D-Glucose 6-phosphate [extracellular space] <=> D-Glucose 6-phosphate [periplasm]
   Genes: EcolC_3340 or EcolC_2667 or EcolC_2279 or EcolC_1435

117. D-galactose 1-phosphate transport via diffusion (extracellular to periplasm)
   Alpha-D-Galactose 1-phosphate [extracellular space] <=> Alpha-D-Galactose 1-phosphate [periplasm]
   Genes: EcolC_3340 or EcolC_2667 or EcolC_2279 or EcolC_1435

118. Beta D-galactose transport via diffusion (extracellular to periplasm)
   Beta D-Galactose [extracellular space] <=> Beta D-Galactose [periplasm]
   Genes: EcolC_3340 or EcolC_2667 or EcolC_2279 or EcolC_1435

119. L-galactonate transport via diffusion (extracellular to periplasm)
   L-Galactonate [extracellular space] <=> L-Galactonate [periplasm]
   Genes: EcolC_1435 or EcolC_2279 or EcolC_2667 or EcolC_3340

120. D-gluconate transport via diffusion (extracellular to periplasm)
   D-Gluconate [extracellular space] <=> D-Gluconate [periplasm]
   Genes: EcolC_3340 or EcolC_2667 or EcolC_2279 or EcolC_1435

121. D-glucuronat transport via diffusion (extracellular to periplasm)
   D-Glucuronate [extracellular space] <=> D-Glucuronate [periplasm]
   Genes: EcolC_3340 or EcolC_2667 or EcolC_2279 or EcolC_1435

122. Glucose transport via diffusion (extracellular to periplasm)
   D-Glucose [extracellular space] <=> D-Glucose [periplasm]
   Genes: EcolC_3340 or EcolC_2667 or EcolC_2279 or EcolC_1435

123. D-glucarate transport via diffusion (extracellular to periplasm)
   D-Glucarate [extracellular space] <=> D-Glucarate [periplasm]
   Genes: EcolC_3340 or EcolC_2667 or EcolC_2279 or EcolC_1435

124. D-glucuronate 1-phosphate transport via diffusion (extracellular to periplasm)
   D-Glucuronate 1-phosphate [extracellular space] <=> D-Glucuronate 1-phosphate [periplasm]
   Genes: EcolC_3340 or EcolC_2667 or EcolC_2279 or EcolC_1435

125. L-glutamine transport via diffusion (extracellular to periplasm)
   L-Glutamine [extracellular space] <=> L-Glutamine [periplasm]
   Genes: EcolC_3340 or EcolC_2667 or EcolC_2279 or EcolC_1435

126. Glycolate transport via diffusion (extracellular to periplasm)
   Glycolate [extracellular space] <=> Glycolate [periplasm]
   Genes: EcolC_3340 or EcolC_2667 or EcolC_2279 or EcolC_1435

127. Glycerol transport via diffusion (extracellular to periplasm)
   Glycerol [extracellular space] <=> Glycerol [periplasm]
   Genes: EcolC_3340 or EcolC_2667 or EcolC_2279 or EcolC_1435

128. DIMP transport via diffusion (extracellular to periplasm)
   DIMP C10H12N4O7P [extracellular space] <=> DIMP C10H12N4O7P [periplasm]
   Genes: EcolC_3340 or EcolC_2667 or EcolC_2279 or EcolC_1435

129. Deoxyinosine transport via diffusion (extracellular to periplasm)
   Deoxyinosine [extracellular space] <=> Deoxyinosine [periplasm]
   Genes: EcolC_3340 or EcolC_2667 or EcolC_2279 or EcolC_1435

130. Glycine transport via diffusion (extracellular to periplasm)
   Glycine [extracellular space] <=> Glycine [periplasm]
   Genes: EcolC_3340 or EcolC_2667 or EcolC_2279 or EcolC_1435

131. L-glutamate transport via diffusion (extracellular to periplasm)
   L-Glutamate [extracellular space] <=> L-Glutamate [periplasm]
   Genes: EcolC_3340 or EcolC_2667 or EcolC_2279 or EcolC_1435

132. Glyceraldehyde transport via diffusion (extracellular to periplasm)
   D-Glyceraldehyde [extracellular space] <=> D-Glyceraldehyde [periplasm]
   Genes: EcolC_3340 or EcolC_2667 or EcolC_2279 or EcolC_1435

133. GMP transport via diffusion (extracellular to periplasm)
   GMP [extracellular space] <=> GMP [periplasm]
   Genes: EcolC_2279 or EcolC_1435 or EcolC_3340 or EcolC_2667

134. Glycine betaine transport via diffusion (extracellular to periplasm)
   Glycine betaine [extracellular space] <=> Glycine betaine [periplasm]
   Genes: EcolC_3340 or EcolC_2667 or EcolC_2279 or EcolC_1435